Published model iJS747: Vitamin B12 metabolism
Organism: Geobacter sulfurreducens PCA
1 reaction and 1 gene.
The model file names no subsystems; reactions are grouped by the subsystem or pathway that their identifiers have in BiGG, VMH, KEGG or MetaCyc, so a group may be only a fragment of its pathway.

- h + thrp -> 1ap2olp + co2 in the cytoplasm. threonine-phosphate decarboxylase, encoded by GSU2989.